alpha,beta-methyleneadenosine 5'-triphosphate
Homo sapiens, Comparative Toxicogenomics Database, MeSH C002630

Interactions in context:
- alpha,beta-methyleneadenosine 5'-triphosphate binds to and results in increased activity of P2RX3 protein (PMID 12694404)
- [alpha,beta-methyleneadenosine 5'-triphosphate binds to and results in increased activity of P2RX3 protein] which results in increased abundance of Calcium (PMID 12694404)
- Trichloroethylene inhibits the reaction [[alpha,beta-methyleneadenosine 5'-triphosphate binds to and results in increased activity of P2RX3 protein] which results in increased abundance of Calcium] (PMID 12694404)

Effects on cell and tissue processes:
- 2',3'-O-(2,4,6-trinitrophenyl)adenosine 5'-triphosphate inhibits the reaction [alpha,beta-methyleneadenosine 5'-triphosphate affects cellular calcium ion homeostasis], in Mesencephalon, Neural Stem Cells, Cell Line, Intracellular Space (PMID 33269408)
- A-317491 inhibits the reaction [2',3'-O-(2,4,6-trinitrophenyl)adenosine 5'-triphosphate inhibits the reaction [alpha,beta-methyleneadenosine 5'-triphosphate affects cellular calcium ion homeostasis]], in Mesencephalon, Neural Stem Cells, Cell Line, Intracellular Space (PMID 33269408)
- A-317491 inhibits the reaction [alpha,beta-methyleneadenosine 5'-triphosphate affects cellular calcium ion homeostasis], in Mesencephalon, Neural Stem Cells, Cell Line, Intracellular Space (PMID 33269408)
- alpha,beta-methyleneadenosine 5'-triphosphate affects cellular calcium ion homeostasis, in Mesencephalon, Neural Stem Cells, Cell Line, Intracellular Space (PMID 33269408)
- Suramin inhibits the reaction [alpha,beta-methyleneadenosine 5'-triphosphate affects cellular calcium ion homeostasis], in Mesencephalon, Neural Stem Cells, Cell Line, Intracellular Space (PMID 33269408)
